Rgs16 (MGI:MGI:108407)
GO-CAM causal activity model. Organism: Mus musculus.

Annotated activities:
- Rgs16 has GTPase activator activity [author statement supported by traceable reference: PMID 11342430]
- Rgs16 acts causally upstream of or within G protein-coupled receptor signaling pathway [author statement supported by traceable reference: PMID 11342430]
Other statements:
- Rgs16 (located in cytoplasm) [author statement supported by traceable reference: PMID 11342430]